# Terbutryn
KEGG compound C18811

[Properties]
- Formula: C10H19N5S
- Exact mass: 241.1361
- Mol weight: 241.3564

[Classification]
- Pesticides > Pesticides > Herbicides > Triazine herbicides

[Cross-references]
- CAS: 886-50-0
- PubChem: 124489485
- ChEBI: 44156
- PDB-CCD: MST[PDBj]
